kaempferol triglucoside biosynthesis

8 reactions in ModelSEED biochemistry, ordered through shared intermediates.

1. UDPglucose:flavonol 3-O-D-glucosyltransferase (rxn04463): UDP-glucose + Luteolin => UDP + H+ + Kaempferol 3-O-glucoside. EC 2.4.1.91; dG'0 -17.7 +/- 0.5 kcal/mol (eQuilibrator)
2. RXN-8289.c (rxn24755): UDP + H+ + kaempferol 3-O-beta-D-glucosyl-(1->2)-glucoside => Kaempferol 3-O-glucoside + UDP-GLUCOSE. EC 2.4.1.239; dG'0 2.1 +/- 0.5 kcal/mol (eQuilibrator)
3. RXN-8290.c (rxn24757): kaempferol 3-O-beta-D-glucosyl-(1->2)-glucoside + UDP-GLUCOSE => UDP + H+ + kaempferol 3-O-beta-D-glucosyl-(1->2)-glucosyl-(1->2)-beta-D-glucoside. EC 2.4.1.240; dG'0 -2.1 +/- 0.5 kcal/mol (eQuilibrator)
4. RXN-8291.c (rxn24759): 4-Coumaroyl-CoA + kaempferol 3-O-beta-D-glucosyl-(1->2)-glucosyl-(1->2)-beta-D-glucoside <=> CoA + kaempferol 3-O-[6-(4-coumaroyl)-beta-D-glucosyl-(1->2)-glucosyl-(1->2)-beta-D-glucoside. EC 2.3.1.173; dG'0 -1.4 +/- 0.6 kcal/mol (eQuilibrator)
5. RXN-8289.c.metaexp.CPD-12575 (rxn37351): UDP + H+ + kaempferol 3-O-beta-D-glucosyl-(1->2)-glucoside => UDP-glucose + Kaempferol 3-O-glucoside. EC 2.4.1.239; dG'0 1.4 +/- 0.6 kcal/mol (eQuilibrator)
6. RXN-8290.c.metaexp.CPD-12575 (rxn37352): UDP-glucose + kaempferol 3-O-beta-D-glucosyl-(1->2)-glucoside => UDP + H+ + kaempferol 3-O-beta-D-glucosyl-(1->2)-glucosyl-(1->2)-beta-D-glucoside. EC 2.4.1.240; dG'0 -1.4 +/- 0.6 kcal/mol (eQuilibrator)
7. RXN1F-461.e.maizeexp.CPD-12575 (rxn38541): UDP-glucose + Kaempferol => UDP + H+ + Kaempferol 3-O-glucoside. EC 2.4.1.91; dG'0 -18.3 +/- 0.5 kcal/mol (eQuilibrator)
8. RXN1F-461.c (rxn26524): Kaempferol + UDP-GLUCOSE => UDP + H+ + Kaempferol 3-O-glucoside. EC 2.4.1.91; dG'0 -19.0 +/- 0.4 kcal/mol (eQuilibrator)

Classes: Flavonol Biosynthesis; Flavonoid Biosynthesis; Phenylpropanoid Derivative Biosynthesis; Secondary Metabolite Biosynthesis

Contained in: superpathway of flavones and derivatives biosynthesis